Pathway figure: O-GlcNAcylation in FGF signaling
Paper: Protein O-GlcNAcylation Is Required for Fibroblast Growth Factor Signaling in Drosophila. Daniel Mariappa, et al. Sci Signal. ;4(204):ra89-ra89. PMC3660836, F6
Automatic matches of the figure's words to Homo sapiens gene names (unchecked): HTL, OGA, OGT

Caption: Model for O-GlcNAcylation in FGF signaling. The model shows the requirement of protein O-GlcNAcylation for Htl-dependent mesoderm spreading mediated by the Pebble (Pbl)–Rac pathway and mesoderm differentiation mediated by MAPK activation. The HBP converts glucose (blue circle) into UDP-GlcNAc (blue squares). With normal amounts of UDP-GlcNAc, OGT transfers O-GlcNAc to the adaptor protein Dof. O-GlcNAcylated Dof may be phosphorylated (red circles) upon activation of Htl by FGF8-like ligands and recruits effector proteins, such as the phosphatase Corkscrew (Csw), to trigger FGF-dependent MAPK activation and cell shape changes. This model does not exclude the possibility that OGT might also O-GlcNAcylate yet unknown protein(s) (X), which may be indirectly required for FGF signaling (transparent brown arrow).
